hispidol and hispidol 4'-O-beta-D-glucoside biosynthesis (MetaCyc pathway; reactions matched in BKMS-react)

-  (EC 2.4.1); isoflavone 7-O-glucosyltransferase (EC 2.4.1.170) [Homo sapiens UGT3A1, UGT3A2; Mus musculus Ugt3a1, Ugt3a2]: UDP-alpha-D-glucose + isoliquiritigenin = UDP + isoliquiritigenin 7-O-beta-D-glucoside
   note: natural substrates
   ids: MetaCyc RXN-8010; BRENDA BS435966
-  (EC 1.11.2): isoliquiritigenin + hydrogen peroxide = 2-[hydroperoxy(4-hydroxyphenyl)methyl]-6-hydroxy-1-benzofuran-3-one + H2O
   note: natural substrates
   ids: MetaCyc RXN-11083
-  (EC 1.11.2): 2-[hydroperoxy(4-hydroxyphenyl)methyl]-6-hydroxy-1-benzofuran-3-one + reduced two electron carrier = 6-hydroxy-2-[hydroxy-(4-hydroxyphenyl)methyl]-1-benzofuran-3-one + H2O + oxidized electron carrier
   note: natural substrates, generic
   ids: MetaCyc RXN-11085
-  (EC 1.11.2): 2-[hydroperoxy-(4-glucosyl-hydroxyphenyl)methyl]-6-hydroxy-1-benzofuran-3-one + reduced two electron carrier = 6-hydroxy-2-[(4-glucosyl-hydroxyphenyl)methyl]-1-benzofuran-3-one + H2O + oxidized electron carrier
   note: natural substrates, generic
   ids: MetaCyc RXN-16233
-  (EC 1.11.2): 2-[hydroperoxy-(4-glucosyl-hydroxyphenyl)methyl]-6-hydroxy-1-benzofuran-3-one + reduced two electron carrier = 2-(6-oxo-1-oxaspiro[2.5]octa-4-glucosyl)-6-hydroxy-1-benzofuran-3-one + H2O + oxidized electron carrier
   note: natural substrates, generic
   ids: MetaCyc RXN-16235
-  (EC 1.11.2): isoliquiritigenin 4'-glucoside + hydrogen peroxide = 2-[hydroperoxy-(4-glucosyl-hydroxyphenyl)methyl]-6-hydroxy-1-benzofuran-3-one + H2O
   note: natural substrates
   ids: MetaCyc RXN-16232
- no enzyme assigned: 2-(6-oxo-1-oxaspiro[2.5]octa-4-glucosyl)-6-hydroxy-1-benzofuran-3-one + dioxygen = 6-hydroxy-2-(4-glucosyl-phenoxymethylene)-benzofuran-3-one + hydrogen peroxide
   note: natural substrates
   ids: MetaCyc RXN-16236
-  (EC 1.11.2): 2-[hydroperoxy(4-hydroxyphenyl)methyl]-6-hydroxy-1-benzofuran-3-one = 6-hydroxy-2-(6-oxo-1-oxaspiro[2.5]octa-4,7-dien-2-yl)-1-benzofuran-3-one + H2O
   note: natural substrates
   ids: MetaCyc RXN-11084
- no enzyme assigned: 6-hydroxy-2-[hydroxy-(4-hydroxyphenyl)methyl]-1-benzofuran-3-one = hispidol + H2O
   note: natural substrates
   ids: MetaCyc RXN-11087
- no enzyme assigned: 6-hydroxy-2-[(4-glucosyl-hydroxyphenyl)methyl]-1-benzofuran-3-one = hispidol-4'-O-beta-D-glucoside + H2O
   note: natural substrates
   ids: MetaCyc RXN-16234
- no enzyme assigned: 6-hydroxy-2-(6-oxo-1-oxaspiro[2.5]octa-4,7-dien-2-yl)-1-benzofuran-3-one = 6-hydroxy-2-(4-hydroxy-phenoxymethylene)-benzofuran-3-one
   note: natural substrates
   ids: MetaCyc RXN-11086
Gene names in square brackets are Swiss-Prot proteins with that EC number.